MNXR199030: reaction in the MetaNetX namespace

Reaction: acetyl-CoA (MNXM1104266) + cucurbitacin I (MNXM1369685) = cucurbitacin E (MNXM1370991) + CoA (MNXM727276)
Mass and charge balanced.
Compounds:
- acetyl-CoA (MNXM1104266; chebi:57288), C23H34N7O17P3S, charge -4, SMILES CC(=O)SCCNC(=O)CCNC(=O)[C@H](O)C(C)(C)COP(=O)([O-])OP(=O)([O-])OC[C@H]1O[C@@H](N2C=NC3=C2N=CN=C3N)[C@H](O)[C@@H]1OP(=O)([O-])[O-]
- cucurbitacin I (MNXM1369685; chebi:3947), C30H42O7, charge 0, SMILES CC(C)(O)/C=C/C(=O)[C@](C)(O)[C@H]1[C@H](O)C[C@@]2(C)[C@@H]3CC=C4[C@@H](C=C(O)C(=O)C4(C)C)[C@]3(C)C(=O)C[C@]12C
- cucurbitacin E (MNXM1370991; chebi:3944), C32H44O8, charge 0, SMILES CC(=O)OC(C)(C)/C=C/C(=O)[C@](C)(O)[C@H]1[C@H](O)C[C@@]2(C)[C@@H]3CC=C4[C@@H](C=C(O)C(=O)C4(C)C)[C@]3(C)C(=O)C[C@]12C
- CoA (MNXM727276; chebi:57287), C21H32N7O16P3S, charge -4, SMILES CC(C)(COP(=O)([O-])OP(=O)([O-])OC[C@H]1O[C@@H](N2C=NC3=C2N=CN=C3N)[C@H](O)[C@@H]1OP(=O)([O-])[O-])[C@@H](O)C(=O)NCCC(=O)NCCS
EC numbers: 2.3.1.-

The same reaction in each source database:
- KEGG R12841: Cucurbitacin I + Acetyl-CoA <=> Cucurbitacin E + CoA
- MetaCyc RXN-23681: acetyl-CoA + cucurbitacin I => cucurbitacin E + coenzyme A
